BfrR regulon
Streptococcus pneumoniae TIGR4, RegPrecise 3

Biological process: Fructooligosaccharides utilization
Regulator family: LacI
Regulator locus tag: SP_1799
Regulog: BfrR - Streptococcaceae
Regulator type: Transcription factor
Regulation mode: repressor
Size: 4 genes in 1 operons
Method: comparative genomics reconstruction; positions are relative to the first gene's start codon

Regulated operons:
Operon bfrF-bfrG-bfrE-bfrA
  Sites: AAAATGAAACGTTTCAAAAA at -93 (score 6.5); AAAATGAAACGTTTCAAAAA at -31 (score 6.5)
  bfrF (SP_1798): Fructooligosaccharides ABC transporter, permease protein 1
  bfrG (SP_1797): Fructooligosaccharides ABC transporter, permease protein 2
  bfrE (SP_1796): Fructooligosaccharides ABC transporter, substrate-binding protein
  bfrA (SP_1795): Beta-fructosidases (EC 3.2.1.26)
